A drug

[Properties]
* Formula: C16H21N3O4S
* Exact mass: 351.1253
* Mol weight: 351.42

[Efficacy]
* Antibacterial, Cell wall biosynthesis inhibitor

[Targets]
* penicillin binding protein

[Pathways of the targets]
* Peptidoglycan biosynthesis (ko00550)

[Interactions]
* Drug interaction

[Class]
* Antibacterial
* DG01710  beta-Lactam antibiotic
* DG01713  Penicillin skeleton group
* DG01480  Penicillin
* DG01780  Extended spectrum penicillin

Name of this drug: Epicillin (USAN/INN)
KEGG drug D04020
Also called: Dexacillin (TN)

[Classification]
* Anatomical Therapeutic Chemical (ATC) classification > J ANTIINFECTIVES FOR SYSTEMIC USE > J01 ANTIBACTERIALS FOR SYSTEMIC USE > J01C BETA-LACTAM ANTIBACTERIALS, PENICILLINS > J01CA Penicillins with extended spectrum > J01CA07 Epicillin
* Drug groups > Antibacterial > DG01710  beta-Lactam antibiotic > DG01713  Penicillin skeleton group > DG01480  Penicillin
* Drug groups > Antibacterial > DG01780  Extended spectrum penicillin
* Antimicrobials > Antibacterials > Cell wall biosynthesis inhibitor, beta-lactam > Extended spectrum penicillin

[Comment]
* ATC code: J01CA07

[Cross-references]
* CAS: 26774-90-3
* PubChem: 47205992
* LigandBox: D04020
* NIKKAJI: J9.799C
